Organism: Homo sapiens

Regulation collected from pathway and interaction resources:
Binding partners, no direction known: IKBKG [InnateDB, Lit-BM-17; PMID 20098747]

Intercellular roles and location: intracellular, transmembrane

Target: C19orf12
Identifier: Q9NSK7
Protein name: Protein C19orf12